Curated chemical-gene interactions, Comparative Toxicogenomics Database
Organism: Oryctolagus cuniculus

Interactions in context:
- the compound inhibits the reaction [Doxorubicin results in decreased expression of ATP2A2 mRNA] (PMID 12656353)
- the compound affects the reaction [KCNJ8 protein results in increased transport of Potassium] (PMID 11788443)

Compound: Taurine (MeSH D013654)
